Glutamate dyshomeostasis leads to Increase, Cell injury/death
Key event relationship 1686, AOP-Wiki
Upstream event: Glutamate dyshomeostasis
Downstream event: Increase, Cell injury/death

Taxa (evidence): rat (high), mouse (high)
Life stages: All life stages (high)

Part of:
- Binding of electrophilic chemicals to SH(thiol)-group of proteins and /or to seleno-proteins involved in protection against oxidative stress during brain development leads to impairment of learning and memory (AOP 17)

Description:
Glutamate is the major excitatory neurotransmitter in the mammalian CNS, where it plays key roles in development, learning, memory and response to injury. However, glutamate at high concentrations at the synaptic cleft acts as a toxin, inducing neuronal injury and death (Meldrum, 2000; Ozawa et al., 1998). Glutamate-mediated neurotoxicity has been dubbed as “excitotoxicity”, referring to the consequence of the overactivation of the N-methyl D-aspartate (NMDA)–type glutamate receptors (cf AOP 48), leading to increased Na+ and Ca2+ influx into neurons (Choi, 1992; Pivovarova and Andrews, 2010). Increased intracellular Ca2+ levels are associated with the generation of oxidative stress and neurotoxicity (Lafon-Cazal et al., 1993). Accordingly, the control of extracellular levels of glutamate dictates its physiological/pathological actions and this equilibrium is maintained primarily by the action of several glutamate transporters (such as GLAST, GLT1, and EAAC1) located on astrocytic cell membranes, which remove the excitatory neurotransmitter from the synaptic cleft, keeping its extracellular concentrations below toxic levels (Anderson and Swanson, 2000; Maragakis and Rothstein, 2001; Szydlowska and Tymianski, 2010).
In addition to synaptic transmission, physiological stimulation of glutamate receptors can mediate trophic effects and promote neuronal plasticity. During development, NMDA receptors initiate a cascade of signal transduction events and gene expression changes primarily involving Ca2+-mediated signaling, induced by activation of either Ca2+- permeable receptor channels or voltage-sensitive Ca2+ channels. The consecutive activation of major protein kinase signaling pathways, such as Ras-MAPK/ERK and PI3-K-Akt, contributes to regulation of gene expression through the activation of key transcription factors, such as CREB, SRF, MEF-2, NF-kappaB. Metabotropic glutamate receptors can also engage these signaling pathways, in part by transactivating receptor tyrosine kinases. Indirect effects of glutamate receptor stimulation are due to the release of neurotrophic factors, such as brain derived neurotrophic factor through glutamate-induced release of trophic factors from glia. The trophic effect of glutamate receptor activation is developmental stage-dependent and may play an important role in determining the selective survival of neurons that made proper connections. During this sensitive developmental period, interference with glutamate receptor function may lead to widespread neuronal loss (Balazs, 2006).

Biological plausibility:
Glutamate dyshomeostasis and in particular excess of glutamate in the synaptic cleft will lead to overactivation of ionotropic glutamate receptors and cause cell injury/death, as described in AOP 48. The excess of glutamate can result from decreased uptake in astrocytes (Aschner et al., 2000; Brookes and Kristt, 1989), or neurons (Moretto et al., 2005; Porciuncula et al., 2003). But also from the increased release (Reynolds and Racz, 1987). This neurotoxic cascade involves calcium overload and ROS production leading to oxidative stress (Ceccatelli et al., 2010; Lafon-Cazal, 1993; Meldrum, 2000; Ozawa, 1998). Chemicals binding to sulfhydryl (SH)-/seleno-proteins cause a direct oxidative stress by perturbing mitochondrial respiratory chain proteins and by decreasing anti-oxidant defense mechanism (see KER : MIE to KEdown oxidative stress) and an indirect oxidative stress via perturbation of glutamate homeostasis/excitotoxicity. Thus, there may be some redundancy in the empirical support between this KER and the KER linking KEup oxidative stress and KEdown cell injury/death.
Glutamate has been shown to regulate BDNF production (Tao et al., 2002). Accordingly, glutamate may also indirectly contribute to cell injury/death by inducing modifications in the brain levels of trophic factors, since it is known that changes in trophic support can lead to cell injury/death, as well as to perturbation in the physiological establishment of neuronal network (Zhao et al., 2017).

Empirical evidence:
KEup Glutamate dyshomeostasis | KEdown Cell injury/death | species; developmental stage of exposure to stressor | Stressor | Dose or conc. Duration | Protective/ aggravating evidence | Reference
Dose-dependent increase in glutamate content in cerebral cortex (+ 60% at 12 µmol kg-1) | Increased apoptosis rate measured by flow cytometry (+ 1100% at 12 µmol kg-1) | Rat adult exposure | MeHgCl | 4 µmol kg-1 12 µmol kg-1 i.p injection 5 injections per week during 4 weeks | Pretreatment with dextro-methorphan (low-affinity, noncompetitive NMDAR antagonist) partially decreased Glu content and apoptosis induced by MeHgCl | (Feng et al., 2014)
Dose-dependent increase in glutamate content in cerebral cortex (+ 22% at 12 µmol kg-1) | Increased apoptosis rate measured by flow cytometry (+ 850% at 12 µmol kg-1) | Rat adult exposure | MeHgCl | 4 µmol kg-1 12 µmol kg-1 i.p injection 5 injections per week during 4 weeks | Pretreatment with memantine (low-affinity, noncompetitive NMDAR antagonist) partially decreased Glu content and apoptosis induced by MeHgCl | (Liu et al., 2013)
Increase in glutamate content in cerebral cortex (1.12 fold at 12 µmol kg-1) | Increased apoptosis rate measured by flow cytometry (+ 630% at 12 µmol kg-1) | Rat adult exposure | MeHgCl | 4 µmol kg-1 12 µmol kg-1 i.p injection 5 injections per week during 4 weeks | Pretreatment with MK801 (noncompetitive NMDAR antagonist) partially decreased apoptosis induced by MeHgCl | (Xu et al., 2012)
Decreased glutamine uptake | Reduction in inner mitochondrial membrane potential | Rat astrocyte cultures | MeHg | 1, 5, 10 µM 1 and 5 min | | (Yin et al., 2007)
Changes in intracellular glutamate concentration | Cell death measured by MTT reduction and LDH release | Mouse astrocytes, neurons in mono- or co-cultures | MeHg | 1-50 µM 24h | | (Morken et al., 2005)
Concentration-dependent inhibition of glutamate uptake and stimulation of glutamate release | Cell death measured by MTT reduction | Mouse cerebellar granule cells in culture | HgCl2 MeHgCl | 10-7-10-4 M 10 min | | (Fonfria et al., 2005)
Dose-dependent decreased cortical glutamate concentration | Dose-dependent abnormal neuronal morphology | Rat Young (3-4 weeks) | Acrylamide | 5, 15, 30 mg kg-1 5 injections per week during 4 weeks gavage | | (Tian et al., 2015)

Uncertainties and inconsistencies:
No uncertainty or inconsistency reported yet.

Quantitative understanding:
See table of empirical evidence.

Taxonomic applicability:
Support for the link between glutamate dyshomeostasis and cell injury /death can be found in rats, and mouse. However, as the neurotransmitter glutamate is already found in insects, it is plausible that this KER is valid throughout taxa (Harris et al., 2014).

References:
Albrecht, J., Talbot, M., Kimelberg, H.K., Aschner, M. (1993) The role of sulfhydryl groups and calcium in the mercuric chloride-induced inhibition of glutamate uptake in rat primary astrocyte cultures. Brain Res 607, 249-254.
Anderson, C.M., Swanson, R.A. (2000) Astrocyte glutamate transport: review of properties, regulation, and physiological functions. Glia 32, 1-14.
Aschner, M., Yao, C.P., Allen, J.W., Tan, K.H. (2000) Methylmercury alters glutamate transport in astrocytes. Neurochem Int 37, 199-206.
Balazs, R. (2006) Trophic effect of glutamate. Curr Top Med Chem 6, 961-968.
Brookes, N., Kristt, D.A. (1989) Inhibition of amino acid transport and protein synthesis by HgCl2 and methylmercury in astrocytes: selectivity and reversibility. J Neurochem 53, 1228-1237.
Ceccatelli, S., Dare, E., Moors, M. (2010) Methylmercury-induced neurotoxicity and apoptosis. Chem Biol Interact 188, 301-308.
Choi, D.W. (1992) Excitotoxic cell death. J Neurobiol 23, 1261-1276.
Feng, S., Xu, Z., Liu, W., Li, Y., Deng, Y., Xu, B. (2014) Preventive effects of dextromethorphan on methylmercury-induced glutamate dyshomeostasis and oxidative damage in rat cerebral cortex. Biol Trace Elem Res 159, 332-345.
Fonfria, E., Vilaro, M.T., Babot, Z., Rodriguez-Farre, E., Sunol, C. (2005) Mercury compounds disrupt neuronal glutamate transport in cultured mouse cerebellar granule cells. J Neurosci Res 79, 545-553.
Harris, K.D., Weiss, M., Zahavi, A. (2014) Why are neurotransmitters neurotoxic? An evolutionary perspective. F1000Res 3, 179.
Juarez, B.I., Martinez, M.L., Montante, M., Dufour, L., Garcia, E., Jimenez-Capdeville, M.E. (2002) Methylmercury increases glutamate extracellular levels in frontal cortex of awake rats. Neurotoxicol Teratol 24, 767-771.
Lafon-Cazal, M., Pietri, S., Culcasi, M., Bockaert, J. (1993) NMDA-dependent superoxide production and neurotoxicity. Nature 364, 535-537.
Liu, W., Xu, Z., Deng, Y., Xu, B., Wei, Y., Yang, T. (2013) Protective effects of memantine against methylmercury-induced glutamate dyshomeostasis and oxidative stress in rat cerebral cortex. Neurotox Res 24, 320-337.
LoPachin, R.M., Schwarcz, A.I., Gaughan, C.L., Mansukhani, S., Das, S. (2004) In vivo and in vitro effects of acrylamide on synaptosomal neurotransmitter uptake and release. Neurotoxicology 25, 349-363.
Maragakis, N.J., Rothstein, J.D. (2001) Glutamate transporters in neurologic disease. Arch Neurol 58, 365-370.
Meldrum, B.S. (2000) Glutamate as a neurotransmitter in the brain: review of physiology and pathology. J Nutr 130, 1007S-1015S.
Moretto, M.B., Funchal, C., Santos, A.Q., Gottfried, C., Boff, B., Zeni, G., Pureur, R.P., Souza, D.O., Wofchuk, S., Rocha, J.B. (2005) Ebselen protects glutamate uptake inhibition caused by methyl mercury but does not by Hg2+. Toxicology 214, 57-66.
Morken, T.S., Sonnewald, U., Aschner, M., Syversen, T. (2005) Effects of methylmercury on primary brain cells in mono- and co-culture. Toxicol Sci 87, 169-175.
Ozawa, S., Kamiya, H., Tsuzuki, K. (1998) Glutamate receptors in the mammalian central nervous system. Prog Neurobiol 54, 581-618.
Pivovarova, N.B., Andrews, S.B. (2010) Calcium-dependent mitochondrial function and dysfunction in neurons. FEBS J 277, 3622-3636.
Porciuncula, L.O., Rocha, J.B., Tavares, R.G., Ghisleni, G., Reis, M., Souza, D.O. (2003) Methylmercury inhibits glutamate uptake by synaptic vesicles from rat brain. Neuroreport 14, 577-580.
Reynolds, J.N., Racz, W.J. (1987) Effects of methylmercury on the spontaneous and potassium-evoked release of endogenous amino acids from mouse cerebellar slices. Can J Physiol Pharmacol 65, 791-798.
Szydlowska, K., Tymianski, M. (2010) Calcium, ischemia and excitotoxicity. Cell Calcium 47, 122-129.
Tao, X., West, A.E., Chen, W.G., Corfas, G., Greenberg, M.E. (2002) A calcium-responsive transcription factor, CaRF, that regulates neuronal activity-dependent expression of BDNF. Neuron 33, 383-395.
Tian, S.M., Ma, Y.X., Shi, J., Lou, T.Y., Liu, S.S., Li, G.Y. (2015) Acrylamide neurotoxicity on the cerebrum of weaning rats. Neural Regen Res 10, 938-943.
Xu, B., Xu, Z.F., Deng, Y., Liu, W., Yang, H.B., Wei, Y.G. (2012) Protective effects of MK-801 on methylmercury-induced neuronal injury in rat cerebral cortex: involvement of oxidative stress and glutamate metabolism dysfunction. Toxicology 300, 112-120.
Yin, Z., Milatovic, D., Aschner, J.L., Syversen, T., Rocha, J.B., Souza, D.O., Sidoryk, M., Albrecht, J., Aschner, M. (2007) Methylmercury induces oxidative injury, alterations in permeability and glutamine transport in cultured astrocytes. Brain Res 1131, 1-10.
Zhao, H., Alam, A., San, C.Y., Eguchi, S., Chen, Q., Lian, Q., Ma, D. (2017) Molecular mechanisms of brain-derived neurotrophic factor in neuro-protection: Recent developments. Brain Res 1665, 1-21.